curcumin glucoside biosynthesis

Source: MetaCyc pathway diagram

Identifier: PWY-4421

Processes:
1. curcumin + UDP-α-D-glucose => curcumin monoglucoside + UDP + H+
   catalysed by: UDPG:glucosyltransferase (needs or is activated by (-)-methyl jasmonate, salicylate)
2. curcumin monoglucoside + UDP-α-D-glucose => UDP + H+ + curcumin diglucoside
   catalysed by: UDPG:glucosyltransferase (needs or is activated by (-)-methyl jasmonate, salicylate)
3. UDP-α-D-glucose + curcumin diglucoside => H+ + UDP + curcumin 4'-O-β-D-gentiobiosyl 4''-O-β-D-glucoside
   catalysed by: curcumin glucoside 1,6-glucosyltransferase (needs or is activated by (-)-methyl jasmonate)
4. UDP-α-D-glucose + curcumin monoglucoside => H+ + UDP + curcumin 4'-O-β-D-gentiobioside
   catalysed by: curcumin glucoside 1,6-glucosyltransferase (needs or is activated by (-)-methyl jasmonate); flavonoid glucoside 1,6-glucosyltransferase (needs or is activated by (-)-methyl jasmonate)
5. UDP-α-D-glucose + curcumin 4'-O-β-D-gentiobioside => UDP + curcumin 4'-O-β-D-gentiobiosyl 4''-O-β-D-glucoside + H+
6. curcumin 4'-O-β-D-gentiobiosyl 4''-O-β-D-glucoside + UDP-α-D-glucose => UDP + curcumin 4',4''-O-β-D-digentiobioside + H+
   catalysed by: curcumin glucoside 1,6-glucosyltransferase (needs or is activated by (-)-methyl jasmonate)
7. curcumin 4'-O-β-D-gentiobioside + UDP-α-D-glucose => curcumin 4'-O-β-D-gentiotrioside + UDP + H+
   catalysed by: flavonoid glucoside 1,6-glucosyltransferase (needs or is activated by (-)-methyl jasmonate)
8. curcumin 4'-O-β-D-gentiotrioside + UDP-α-D-glucose => UDP + H+ + curcumin 4'-O-β-D-gentiotetraside
   catalysed by: flavonoid glucoside 1,6-glucosyltransferase (needs or is activated by (-)-methyl jasmonate)
